MNXR101968: Na+-K+-Cl- cotransport

Reaction: Na(+) [side 1] + 2 chloride [side 1] + K(+) [side 1] = Na(+) [side 2] + 2 chloride [side 2] + K(+) [side 2]
Mass and charge balanced. Transport between compartments.
Compounds:
- Na(+) (MNXM27; chebi:29101), Na, charge 1, SMILES [Na+]
- chloride (MNXM735978; chebi:17996), Cl, charge -1, SMILES [Cl-]
- K(+) (MNXM95; chebi:29103), K, charge 1, SMILES [K+]

The same reaction in each source database:
- BiGG NKCCt (Na+-K+-Cl- cotransport): 2 Chloride [cytosol] + Potassium [cytosol] + Sodium [cytosol] = 2 Chloride [extracellular] + Potassium [extracellular] + Sodium [extracellular]
- Rhea 72395: K(+)(out) + 2 chloride(out) + Na(+)(out) = K(+)(in) + 2 chloride(in) + Na(+)(in)
- VMH NKCCt: Sodium [extracellular] + potassium [extracellular] + 2 Chloride [extracellular] => Sodium [cytosol] + potassium [cytosol] + 2 Chloride [cytosol]
